Candidate Homo sapiens genes, from OCR of the figure and alias matching: CDK1, CDK2, PDK4, CDK3, CDK6, CDK5, CDK4, ERBB4, NRG1, ERBB2, MST1, MOB2, LATS1, LATS2
Candidate Mus musculus genes, from OCR of the figure and alias matching: Cdk1, Cdk2, Pdk4, Cdk3, Cdk6, Cdk5, Cdk4, Erbb4, Nrg1, Erbb2, Mir590, Mst1, Mob2, Lats1, Lats2

Caption: Regulators of the cardiomyocyte cell cycle. Summary of signaling pathways, cell cycle genes, and extracellular stimuli that induce cardiomyocyte proliferation, as discussed in this review. This includes cell cycle promotors and inhibitors, both the hippo and neuregulin pathways, microRNAs, and metabolic regulators, such as hypoxia and PDK4. Cyclins and cyclin-dependent kinases promote cell cycle activation and progression, while cyclin-dependent kinase inhibitors such as p21, p27, and p57 inhibit the cell cycle. In the hippo pathway, activation of upstream kinases (Mst1/2, Sav1, Mob1/2, and Lats1/2) phosphorylate the downstream transcription co-activators (YAP/TAZ) to promote their degradation. However, inactivation of upstream kinases causes YAP/TAZ to translocate to the nucleus to promote cell cycle re-entry in cardiomyocytes. Neuregulin (NRG1) binds to its tyrosine receptor subunits (ERBB2 and ERBB4) to activate a downstream signaling pathway (PI3K/AKT) and induce myocyte proliferation. Several microRNAs (miRNAs) also regulate the cell cycle to influence new myocyte formation. Hypoxia and PDK4 lead to a metabolic switch in cardiomyocytes from mitochondrial oxidative phosphorylation to anaerobic glycolysis for energy production. This metabolic change influences cell cycle activation in cardiomyocytes. PDK4, pyruvate dehydrogenase kinase 4.
Paper: Cardiomyocyte Proliferation as a Source of New Myocyte Development in the Adult Heart. Jaslyn Johnson, et al. Int J Mol Sci. 2021 Aug;22(15):7764. PMC8345975, F1
Pathway figure: Cardiomyocyte Proliferation as a Source of New Myocyte Development in the Adult Heart
